Chloroquine Action Pathway (SMP0125864, PW127436)

Organism: Homo sapiens
Category: Metabolite Pathway / Drug Action

Proteins
Hemoglobin subunit alpha (HBA1, P69905); Hemoglobin subunit beta (HBB, P68871); V-type proton ATPase catalytic subunit A (ATP6V1A, P38606)

Genes in the diagram
ABCC3, vapA

Compounds and other labels in the diagram
Adenosine diphosphate; Adenosine triphosphate; Amino acids; Chloroquine; Hydrogen Ion; L-amino acid; Phosphate; Protein; Water

Summary
Chloroquine is an antimalarial drug used to treat susceptible infections with P. vivax, P. malariae, P. ovale, and P. falciparum. It is also used for second line treatment for rheumatoid arthritis. Chloroquine inhibits the action of heme polymerase, which causes the buildup of toxic heme in Plasmodium species, preventing the conversion of heme to hemazoin. Plasmodium species continue to accumulate toxic heme, killing the parasite. Chloroquine passively diffuses through cell membranes and into endosomes, lysosomes, and Golgi vesicles; where it becomes protonated, trapping the chloroquine in the organelle and raising the surrounding pH. The raised pH in endosomes, prevent virus particles from utilizing their activity for fusion and entry into the cell.

References
PMID 8896943, PMID 24556123, PMID 1474861, PMID 1729651, PMID 25593097, PMID 29126136, PMID 7448866, PMID 6244294, PMID 6452630, PMID 1019344, PMID 6254664, PMID 16175509